LIF signaling pathway ( LIF signaling(JAK1 JAK2 STAT3) )
Source: INOH, through Pathway Commons. Organism: Homo sapiens.
Pathway Commons derived these pairs by rule from the database's reactions. Any PMIDs belong to those reactions, and may not test the pair. Where INOH names a whole class, such as kinases, every member is listed, tested or not.

Network:
JAK1 changes the state of IL6ST [PMID 9351438, 10857556, 11983158, 12734330, 12773095, 14764690 and 2 more]; STAT3 [PMID 7510216, 7512451, 7521688, 7528668, 7537214, 7544001 and 67 more].
JAK2 changes the state of IL6ST [PMID 7812050, 9278309, 9351438, 10857556, 11983158, 12734330 and 4 more]; STAT3 [PMID 7510216, 7512451, 7521688, 7574495, 7722452, 8140422 and 466 more].
JAK1 controls phosphorylation of IL6ST [PMID 9351438, 10857556, 12773095, 15541651]; STAT3 [PMID 7528668, 7537214, 7544001, 7568001, 7678052, 7719937 and 27 more].
JAK2 controls phosphorylation of IL6ST [PMID 7812050, 9278309, 9351438, 10857556, 12773095, 15541651]; STAT3 [PMID 7722452, 8626374, 8631962, 8782827, 9038232, 9153303 and 435 more].
Found in complexes with one another: IL6ST, JAK1, JAK2, LIFR, STAT3 [PMID 8385113, 10433356, 10857556, 12039028, 12040185, 12361954 and 8 more].
Found in complexes with one another: CREBBP, SMAD1, SMAD4, STAT3 [PMID 10205054, 10232991, 10673036, 10775259, 11752591, 14681455 and 6 more].
Found in complexes with one another: EP300, SMAD1, SMAD4, STAT3 [PMID 10205054, 10232991, 10673036, 11752591, 17719560].
Found in complexes with one another: IL6ST, JAK1, JAK2, LIF, LIFR [PMID 8385113, 10857556, 15561601].

Genes (10): CREBBP, EP300, IL6ST, JAK1, JAK2, LIF, LIFR, SMAD1, SMAD4, STAT3